Target: SNAP23
Organism: Homo sapiens
Identifier: O00161
Protein name: Synaptosomal-associated protein 23

Regulation collected from pathway and interaction resources:
- PRKCA (Protein kinase C alpha type) acts on SNAP23 [HPRD, HPRD-phos, NetworKIN, PhosphoNetworks, PhosphoPoint, PhosphoSite, SIGNOR, iPTMnet, phosphoELM; PMID 12930825, 18578522, 19651622, 20068231, 20166139, 17570479]
- IKBKB (Inhibitor of nuclear factor kappa-B kinase subunit beta) acts on SNAP23 [PhosphoSite, REACH, Sparser; PMID 18692471, 18936782, 23592986]
- PKM (Pyruvate kinase PKM) acts on SNAP23 [PhosphoSite, REACH, RLIMS-P, iPTMnet; PMID 28067230]
- TLK1 (Serine/threonine-protein kinase tousled-like 1) acts on SNAP23 [HPRD, PhosphoPoint, SPIKE; PMID 10588641]
- AR (Androgen receptor) regulates transcription of SNAP23 [HTRIdb; PMID 20610535]
- hsa-let-7a targets the mRNA of SNAP23 [miRTarBase; PMID 33446221]
- Phosphorylation at Ser23 by PRKCA [HPRD, KEA, PhosphoNetworks, PhosphoSite, SIGNOR, phosphoELM; PMID 12930825, 20068231, 17570479]
- Phosphorylation at Thr24 by PRKCA [HPRD, KEA, PhosphoSite, SIGNOR, phosphoELM; PMID 12930825, 19651622]
- Phosphorylation at Ser95 by IKBKB [PhosphoSite, REACH, Sparser; PMID 18692471, 18936782, 23592986]; PKM [PhosphoSite, REACH, RLIMS-P; PMID 28067230]
- Phosphorylation at Ser108 by PRKCA [HPRD, KEA; PMID 12930825, 18578522, 20166139]
- Phosphorylation at Ser161 by PRKCA [HPRD, KEA, PhosphoSite, SIGNOR, phosphoELM; PMID 12930825, 18578522, 20166139]
- Binding partners, no direction known: ABI2 [HPRD, SPIKE; PMID 16189514]; ABI3 [HPRD, SPIKE; PMID 16189514]; FXR2 [HPRD, SPIKE; PMID 16189514, 16713569]; KIF5B [HPRD, Lit-BM-17; PMID 12475239]; NAPA [HINT, HPRD, IntAct, SPIKE; PMID 30833792, 33961781, 35271311, 16189514]; NSF [SPIKE; PMID 20562859]; SCAMP1 [HPRD, SPIKE; PMID 12124380, 16713569]; SCAMP2 [HPRD, SPIKE; PMID 12124380, 16189514]; SCGN [HINT, HPRD, SPIKE; PMID 21528130, 33961781, 16189514]; SNAPIN [HINT, HPRD; PMID 12877659, 15635093]; STX11 [HINT, HPRD, HuRI, InnateDB, IntAct, Lit-BM-17, SPIKE; PMID 10036234, 33961781, 25244094, 16189514, 21900206, 25416956, 32296183, 25748427]; STX12 [HINT, HPRD; PMID 33961781, 35271311, 9507000]; STX1A [HINT, HPRD, Lit-BM-17; PMID 12209004, 12651853, 26359495, 8663154, 9168999, 9852078, 12828989, 24722188]; STX1B [HINT, Lit-BM-17; PMID 12651853, 26359495]; STX2 [HINT, Lit-BM-17; PMID 10648404, 12651853, 12828989, 8663154, 9168999, 10820264]; STX3 [HINT, HPRD, IntAct, Lit-BM-17; PMID 12828989, 26359495, 26553929, 33961781, 8663154, 9168999, 9852078, 9701566]; STX4 [HINT, HPRD, Lit-BM-17, SPIKE; PMID 10713150, 10961877, 12651853, 12828989, 8663154, 9168999, 9852078, 9815132, 10820264, 12556468, 16189514]; STX6 [HINT, HPRD, SPIKE; PMID 11001914, 35271311, 16189514]; STXBP2 [HPRD, SPIKE; PMID 12773094, 16189514]; STXBP5 [HPRD, InnateDB; PMID 12832401, 25244094]; UVRAG [SPIKE; PMID 20562859]; VAMP1 [HPRD, SPIKE; PMID 8663154, 16189514]; VAMP2 [HINT, HPRD, SPIKE; PMID 10713150, 35271311, 16189514]; VAMP3 [HINT, HPRD, IntAct, SPIKE; PMID 24373201, 26359495, 35271311, 12828989, 16189514]; VAMP7 [BioGRID, HINT, HPRD; PMID 9614185, 26359495]

Intercellular roles and location: intracellular, plasma membrane